SynGO synapse annotation of Slc1a7
Organism: Mus musculus
Type: Gene Ontology causal activity model
Rationale: The paper characterizes the expression of EAAT4 and EAAT5 in the vestibular type I hair cells. These cells have post-synaptic calycal endings which restrict the diffusion of glutamate following endocytosis, so that uptake of glutamate by supporting cells is not plausible. Figure 5: immunogold-labelling electron microscopy leads to the finding that the hair cells, as well as the calycal membrane facing the synaptic cleft, both harbor EAAT4 and EAAT5, supporting the notion that the transporters are located at both the pre- and postsynaptic membranes. Table 1 presents the quantification of the immuogold labeling. Figure 6 is a summarizing scheme.. Experimental description: Experiments were performed on young adult (3-5 week old) Swiss mice of both sexes in accordance with French Ministry of Agriculture regulations and the European Community Council

Annotated activities:
1. activity of Slc1a7 [PMID 23049999]
   occurs in: postsynaptic membrane (part of glutamatergic synapse (part of cochlea)) [PMID 23049999]

Gene products: Slc1a7